Organism: Homo sapiens
Source: miRTarBase
Content: experimentally tested microRNA to target interactions; genes are those of the organism named

Weak evidence from HITS-CLIP, PMID 19536157 (1):
- MED7 (mediator complex subunit 7)

Weak evidence from HITS-CLIP, PMID 23313552 (5):
CDC73, UBQLN1, WNK1, ZNF443, ZNF799

Weak evidence from HITS-CLIP, PMID 23824327 (10):
- ACACB (acetyl-CoA carboxylase beta)
- BACH2 (BACH transcriptional regulator 2)
- BROX (BRO1 domain and CAAX motif containing)
- FNIP2 (folliculin interacting protein 2)
- GK5 (glycerol kinase 5)
- MACC1 (MET transcriptional regulator MACC1)
- MARCHF5 (membrane associated ring-CH-type finger 5)
- MCMDC2 (minichromosome maintenance domain containing 2)
- RFT1 (RFT1 glycolipid translocator homolog)
- ZNF445 (zinc finger protein 445)

Weak evidence from HITS-CLIP, PMID 24906430 (1):
RALGAPB

Weak evidence from PAR-CLIP, PMID 20371350 (3):
ALKBH5 LIN28B NHS

Weak evidence from PAR-CLIP, PMID 21572407 (7):
EIF1AX, GATA6, KLHL15, PURA, SRP54, STARD3NL, TNPO1

Weak evidence from PAR-CLIP, PMID 22012620 (1):
ART4

Weak evidence from PAR-CLIP, PMID 22100165 (2):
PDE3A, ITM2A

Weak evidence from PAR-CLIP, PMID 22291592 (1):
WNK3

Weak evidence from PAR-CLIP, PMID 23446348 (5):
KCNK12, CYCS, ZNF268, UNG, GTF2F1

Weak evidence from PAR-CLIP, PMID 23592263 (9):
- SFT2D2 (SFT2 domain containing 2)
- RABEP1 (rabaptin, RAB GTPase binding effector protein 1)
- TAX1BP1 (Tax1 binding protein 1)
- EIF1 (eukaryotic translation initiation factor 1)
- CNOT6L (CCR4-NOT transcription complex subunit 6 like)
- CASP3 (caspase 3)
- SSBP2 (single stranded DNA binding protein 2)
- FBXL5 (F-box and leucine rich repeat protein 5)
- ZNF317 (zinc finger protein 317)

Weak evidence from PAR-CLIP, PMID 24398324 (4):
- SUMO1 (small ubiquitin like modifier 1)
- S100A11 (S100 calcium binding protein A11)
- HNRNPF (heterogeneous nuclear ribonucleoprotein F)
- TNRC6A (trinucleotide repeat containing adaptor 6A)

Weak evidence from PAR-CLIP, PMID 26701625 (5):
PRR12 FNDC9 PGAP4 FURIN PTBP1

Weak evidence from PAR-CLIP, PMID 27292025 (5):
RNF40 GEN1 SLC10A3 NEURL4 NCAPG2

microRNA: hsa-miR-6076
